Organism: Homo sapiens
Source: miRTarBase
Content: experimentally tested microRNA to target interactions; genes are those of the organism named

Repressed targets with strong evidence (16):
- BCL6 (BCL6 transcription repressor): Flow, Luciferase reporter assay, qRT-PCR, Western blot; PMID 25666935
- BRMS1 (BRMS1 transcriptional repressor and anoikis regulator): Luciferase reporter assay, qRT-PCR, Western blot; PMID 27501413
- BTK (Bruton tyrosine kinase): Luciferase reporter assay, qRT-PCR, Northern blot, Western blot; Luciferase reporter assay, qRT-PCR, Northern blot, Western blot, Other; PMID 19342689, 16822819
- EFEMP2 (EGF-like fibulin extracellular matrix protein 2): Western blot;Other; PMID 21611196
- GSK3B (glycogen synthase kinase 3 beta): Immunofluorescence, Luciferase reporter assay, qRT-PCR, Western blot (site GUUGGUGGCAGGUGUGGCAGACA, GUUGGUGGCAGGUGUGGGUCACA); PMID 24023731
- HIF1A (hypoxia inducible factor 1 subunit alpha): Luciferase reporter assay, Western blotting, Microarray, qRT-PCR; PMID 32403237
- IL18 (interleukin 18): qRT-PCR, Luciferase reporter assay, Western blot, Northern blot, Other; PMID 16822819
- LIF (LIF interleukin 6 family cytokine): ELISA, Luciferase reporter assay; ELISA, Luciferase reporter assay, Other; PMID 19011087, 16822819
- NFIB (nuclear factor I B): Immunohistochemistry (IHC), In situ hybridization, Luciferase reporter assay, qRT-PCR, Western blotting (site ACAAAUUCUCCUGGAGGCAGACU); PMID 31807116
- PGK1 (phosphoglycerate kinase 1): Luciferase reporter assay, Western blotting, qRT-PCR, Flow cytometry (site AAGGGCCUACUUUAUGGCAGACA); PMID 38091240
- SMAD3 (SMAD family member 3): Luciferase reporter assay, Western blotting, Immunoprecipitaion (IP), qRT-PCR, In situ hybridization; PMID 33520980
- SRCIN1 (SRC kinase signaling inhibitor 1): Luciferase reporter assay, qRT-PCR, Western blot; PMID 27913185
- TAP1 (transporter 1, ATP binding cassette subfamily B member): Immunocytochemistry, In situ hybridization, qRT-PCR, Western blot (site AGCUCCUCGUGAUAAUGCAGACUUC); PMID 22002058
- TERT (telomerase reverse transcriptase): qRT-PCR, Western blot; PMID 26507454
- YTHDF1 (YTH N6-methyladenosine RNA binding protein F1): Immunohistochemistry (IHC), Luciferase reporter assay, qRT-PCR, Western blotting (site AAATC); PMID 32449290
- ZFP36 (ZFP36 zinc finger CCCH-type): Western blot;qRT-PCR;Other; PMID 21611196

Weak evidence from CLASH, PMID 23622248 (27):
- AFDN (afadin, adherens junction formation factor)
- GPI (glucose-6-phosphate isomerase)
- ESS2 (ess-2 spliceosome associated protein)
- PUDP (pseudouridine 5'-phosphatase)
- USP22 (ubiquitin specific peptidase 22)
- BCOR (BCL6 corepressor)
- PRMT5 (protein arginine methyltransferase 5)
- CCHCR1 (coiled-coil alpha-helical rod protein 1)
- PSMD1 (proteasome 26S subunit, non-ATPase 1)
- TEAD2 (TEA domain transcription factor 2)
- ZCCHC24 (zinc finger CCHC-type containing 24)
- PIK3R3 (phosphoinositide-3-kinase regulatory subunit 3)
- CKB (creatine kinase B)
- RAD51AP1 (RAD51 associated protein 1)
- APLP2 (amyloid beta precursor like protein 2)
- PSMA3 (proteasome 20S subunit alpha 3)
- EZH1 (enhancer of zeste 1 polycomb repressive complex 2 subunit)
- TENT5A (terminal nucleotidyltransferase 5A)
- BCAP31 (B cell receptor associated protein 31)
- PRDM16 (PR/SET domain 16)
- RPL30 (ribosomal protein L30)
- CNN2 (calponin 2)
- RAD54B (RAD54 homolog B)
- DCAF11 (DDB1 and CUL4 associated factor 11)
- HNRNPA3 (heterogeneous nuclear ribonucleoprotein A3)
- SBF1 (SET binding factor 1)
- LIMK1 (LIM domain kinase 1)

Weak evidence from HITS-CLIP, PMID 19536157 (6):
STUM FAM107A IFNGR2 PLEKHG4 ENTHD1 PTGS1

Weak evidence from HITS-CLIP, PMID 23313552 (3):
- PVR (PVR cell adhesion molecule)
- SLC39A1 (solute carrier family 39 member 1)
- EMC8 (ER membrane protein complex subunit 8)

Weak evidence from HITS-CLIP, PMID 23824327 (5):
- HSPE1-MOB4 (HSPE1-MOB4 readthrough)
- MOB4 (MOB family member 4, phocein)
- ASGR2 (asialoglycoprotein receptor 2)
- ETS1 (ETS proto-oncogene 1, transcription factor)
- FOXF2 (forkhead box F2)

Weak evidence from HITS-CLIP, PMID 24906430 (2):
- HRK (harakiri, BCL2 interacting protein)
- PPP2R1B (protein phosphatase 2 scaffold subunit Abeta)

Weak evidence from HITS-CLIP, PMID 27418678 (1):
- CACNA1A (calcium voltage-gated channel subunit alpha1 A)

Weak evidence from Microarray, PMID 16822819 (23):
NR2F6, GALT, CRELD1, RFX1, ENTPD1, SERHL, DGCR2, CFLAR, MED16, RXRB, IL11RA, MAPK8IP1, CD247, TERF1, GFUS, GGT5, SSH3, FNTB, INPP5J, BDH2, GJC2, CNPY3, SETD4

Weak evidence from PAR-CLIP, PMID 22012620 (2):
POLD3, POU2F1

Weak evidence from PAR-CLIP, PMID 23446348 (5):
MAP7D1 ZNF417 KMT2D CD164 PDPK1

Weak evidence from PAR-CLIP, PMID 23592263 (2):
BSCL2, NR6A1

Weak evidence from PAR-CLIP, PMID 26701625 (5):
- FEM1A (fem-1 homolog A)
- HSPG2 (heparan sulfate proteoglycan 2)
- MBD3 (methyl-CpG binding domain protein 3)
- NFIC (nuclear factor I C)
- PEA15 (proliferation and apoptosis adaptor protein 15)

microRNA: hsa-miR-346
